kynurenine aminotransferase
KEGG ortholog K14264
Symbol: BNA3
EC: 2.6.1.7

Reactions catalysed:
L-Kynurenine + 2-Oxoglutarate <=> 4-(2-Aminophenyl)-2,4-dioxobutanoate + L-Glutamate (R01956)
3-Hydroxy-L-kynurenine + 2-Oxoglutarate <=> 4-(2-Amino-3-hydroxyphenyl)-2,4-dioxobutanoate + L-Glutamate (R04171)

Pathways:
Tryptophan metabolism (map00380)
Metabolic pathways (map01100)

Functional classification:
KEGG Orthology (KO) > Brite Hierarchies > Protein families: metabolism > Amino acid related enzymes
Enzymes > 2. Transferases > 2.6  Transferring nitrogenous groups > 2.6.1  Transaminases > 2.6.1.7  kynurenine---oxoglutarate transaminase
Amino acid related enzymes > Aminotransferase (transaminase) > Class I

Genes in model organisms:
Saccharomyces cerevisiae (budding yeast): BNA3
Schizosaccharomyces pombe (fission yeast): SPOM_SPAC6B12.04C

Cross-references:
GO: 0016212

References:
Wogulis M et al. Identification of formyl kynurenine formamidase and kynurenine aminotransferase from Saccharomyces cerevisiae using crystallographic, bioinformatic and biochemical evidence. Biochemistry 47:1608-21 (2008) doi:10.1021/bi701172v
